MNXR103378: D1 pyrroline 5 carboxylate dehydrogenase mitochondrial

Reaction: L-glutamate 5-semialdehyde (MNXM1093051) + NADP(+) (MNXM5) + H2O (WATER) = 2 H(+) (MNXM1) + NADPH (MNXM738702) + L-glutamate (MNXM741173)
Mass and charge balanced.
Compounds:
- L-glutamate 5-semialdehyde (MNXM1093051; chebi:58066), C5H9NO3, charge 0, SMILES [NH3+][C@@H](CCC=O)C(=O)[O-]
- NADP(+) (MNXM5; chebi:58349), C21H25N7O17P3, charge -3, SMILES NC(=O)C1=CC=C[N+]([C@@H]2O[C@H](COP(=O)([O-])OP(=O)([O-])OC[C@H]3O[C@@H](N4C=NC5=C4N=CN=C5N)[C@H](OP(=O)([O-])[O-])[C@@H]3O)[C@@H](O)[C@H]2O)=C1
- H2O (WATER; mnx:WATER), H2O, charge 0, SMILES [H]O[H]
- H(+) (MNXM1; mnx:PROTON), H, charge 1, SMILES [H+]
- NADPH (MNXM738702; chebi:57783), C21H26N7O17P3, charge -4, SMILES NC(=O)C1=CN([C@@H]2O[C@H](COP(=O)([O-])OP(=O)([O-])OC[C@H]3O[C@@H](N4C=NC5=C4N=CN=C5N)[C@H](OP(=O)([O-])[O-])[C@@H]3O)[C@@H](O)[C@H]2O)C=CC1
- L-glutamate (MNXM741173; chebi:29985), C5H8NO4, charge -1, SMILES [NH3+][C@@H](CCC(=O)[O-])C(=O)[O-]
EC numbers: 1.2.1.88 (L-glutamate gamma-semialdehyde dehydrogenase); 1.5.1.12 (Transferred entry: 1.2.1.88)

The same reaction in each source database:
- BiGG PYR5CDm (D1 pyrroline 5 carboxylate dehydrogenase mitochondrial): L-Glutamate + 2 H+ + Nicotinamide adenine dinucleotide phosphate - reduced = L-Glutamate 5-semialdehyde + H2O H2O + Nicotinamide adenine dinucleotide phosphate
- KEGG R13148: L-Glutamate 5-semialdehyde + NADP+ + H2O <=> L-Glutamate + NADPH + H+
- Rhea 68412: L-glutamate 5-semialdehyde + NADP(+) + H2O = L-glutamate + NADPH + 2 H(+)
- ModelSEED rxn09487 (Delta-1-pyrroline-5-carboxylate dehydrogenase, mitochondrial; D1-pyrroline-5-carboxylate dehydrogenase; Delta-1-pyrroline-5-carboxylate dehydrogenase; PUT2): H2O + NADP + L-Glutamate5-semialdehyde = NADPH + L-Glutamate + 2 H+
